Organism: Homo sapiens
Category: Metabolite Pathway / Drug Action

## Compounds and other labels in the diagram
Procarbazine

Pathway: Procarbazine Drug Metabolism Action Pathway (SMP0143587, PW145255)